FLAVONOL_BIOSYNTHESIS
Arabidopsis thaliana, PlantGSEA

flavonol biosynthesis

Collection: other

Genes (18):
CYP76C1, DIN11, AT3G46490, FLS3, FLS5, AT1G35190, TT7, AT4G16765, AT3G49630, CYP78A9, FLS2, FLS6, AT4G16770, FLS1, FLS4, AT3G50210, LDOX, AT3G46480
